Dysfunctional Autophagy leads to Accumulation, Cytosolic toxic Tau oligomers
Key event relationship 2502, AOP-Wiki
Upstream event: Dysfunctional Autophagy
Downstream event: Accumulation, Cytosolic toxic Tau oligomers

Part of:
- A cholesterol/glucose dysmetabolism initiated Tau-driven AOP toward memory loss (AO) in sporadic Alzheimer's Disease with plausible MIE's plug-ins for environmental neurotoxicants (AOP 429)